Pathway figure: Abbreviated pathway showing reactions of phospholipid metabolism assayed in this study
Paper: Induction of Lipid Metabolic Enzymes during the Endoplasmic Reticulum Stress Response in Plants. Karin J. Shank, et al. Plant Physiol. 2001 May;126(1):267-277. PMC102301, F1

Caption: Abbreviated pathway showing reactions of phospholipid metabolism assayed in this study. Bold arrows highlight reactions catalyzed by CCT (1), DG kinase (2), PI 4-kinase (3), and PIP 5-kinase (4).
